Pathway: protoporphyrin-IX biosynthesis
Organism: Laribacter hongkongensis (strain HLHK9)

Class: Porphyrin-containing compound metabolism

Sub-pathway: 5-aminolevulinate from L-glutamyl-tRNA(Glu)
Step 2 of 2: Glutamate-1-semialdehyde 2,1-aminomutase, gene hemL (LHK_00018), UniProt C1D9B6, EC 5.4.3.8
  (S)-4-amino-5-oxopentanoate = 5-aminolevulinate [RHEA:14265]
  Cofactors: pyridoxal 5'-phosphate
  Location: Cytoplasm
  Evidence for the pathway: by sequence model

Sub-pathway: coproporphyrinogen-III from 5-aminolevulinate
Step 2 of 4: Porphobilinogen deaminase, gene hemC (LHK_03136), UniProt C1D679, EC 2.5.1.61
  4 porphobilinogen + H2O = hydroxymethylbilane + 4 NH4(+) [RHEA:13185]
  Cofactors: dipyrromethane
  Function: Tetrapolymerization of the monopyrrole PBG into the hydroxymethylbilane pre-uroporphyrinogen in several discrete steps.
  Evidence for the pathway: by sequence model
